Relations of Homo sapiens MAP3K9 in Comparative Toxicogenomics Database, through Pathway Commons
Gene-to-gene relations here were derived automatically, often by joining two papers through a shared chemical. They need not mean that one gene acts on the other.

MAP3K9 has its expression controlled by NOG [PMID 27188386].
MAP3K9 is affected by Lactic Acid [PMID 30851411]; N(alpha)-methyl-L-tryptophan [PMID 31054353]; aristolochic acid A [PMID 33212167]; benzo[a]pyrene [PMID 27901495]; caffeine [PMID 35688186]; crocidolite asbestos [PMID 17331233]; cyclosporin A [PMID 25562108]; dicrotophos [PMID 28302478]; dorsomorphin [PMID 27188386]; doxorubicin [PMID 29803840]; formaldehyde [PMID 20655997]; paracetamol [PMID 29067470, 33387578]; perfluorohexanesulfonic acid [PMID 25812627]; perfluorooctanoic acid [PMID 25812627]; quercetin [PMID 21632981]; sunitinib [PMID 31533062]; trichostatin A [PMID 24935251, 26272509, 27188386]; urethane [PMID 28818685]; valproic acid [PMID 21427059, 23179753].